Downstream cascade of extracellular S100A4
S100A4/FSP1: A Prognostic Marker and a Promising Target for Antitumor Therapy. Maria Bogachek, et al. Int J Mol Sci. 2025 Oct;26(19). PMC12524625, F3

Downstream cascade of extracellular S100A4. S100A4 triggers EMT, stemness, tumor proliferation, and metastasis via (1) S100A4/RAGE/downstream signaling and alternative (2) NF-κB signaling pathway. Vesicular S100A4 activates STAT3 and increases the overexpression of PD-L1. Apoptotic cancer cells produce DNA/S100A4 complexes with pro-carcinogenic effects

Automatic matches of the figure's words to Homo sapiens gene names (unchecked): S100A4, STAT3, CDC42
